Pathway figure: Output and input pathways of the central circadian timing system in the mammalian brain that may be involved sundowning–related behavioral aggression and circadian dysfunction in Alzheimer’s disease and related dementias
Paper: Potential Pathways for Circadian Dysfunction and Sundowning-Related Behavioral Aggression in Alzheimer’s Disease and Related Dementias. William D. Todd. Front Neurosci. 2020;14:910. PMC7494756, FIGURE 1
Candidate Homo sapiens genes, from OCR of the figure and alias matching: IGL, NPY, AVP, VIP

Caption: Output and input pathways of the central circadian timing system in the mammalian brain that may be involved sundowning–related behavioral aggression and circadian dysfunction in Alzheimer’s disease and related dementias. The master circadian pacemaker, is the suprachiasmatic nucleus (SCN) of the hypothalamus. The SCN releases the fast neurotransmitter GABA, as well as several peptides including vasoactive intestinal peptide (VIP) and argine vasopressin (AVP) from its major axonal output pathway to the nearby subparaventricular zone (SPZ). The GABAergic SPZ regulates rhythms of locomotor activity, sleep-wake, and feeding via pathway to the dorsomedial hypothalamus (DMH), and regulates rhythms of aggression propensity via a pathway to the ventromedial hypothalamus (VMH). The SCN is entrained to the daily light-dark cycle by input from intrinsically photosensitive retinal ganglion cells, which release pituitary adenylate cyclase activating polypeptide (PACAP) and glutamate (GLU) via the retinohypothalamic tract (RHT). The RHT also densely innervates the SPZ in most nocturnal mammals, but provides little or no innervation of the SPZ in many diurnal mammals, including humans (indicated by dashed line). A cholinergic (ACh) input to the SCN from the basal forebrain has been suggested in rats, but is absent in mice (indicated by dashed line). Cholinergic input to the SCN has also been reported from the laterodorsal tegmentum (LDT), pedunculopontine tegmentum (PPT) complex, which also releases GABA and GLU. Serotonergic (5HT) inputs to both the SCN and SPZ have been reported from the midbrain raphe complex. Finally, the geniculo-hypothalamic tract (GHT), originating from the retinoreceipient (not shown here) ventral lateral geniculate nucleus (LGN) and intergeniculate leaflet (IGL) of the thalamus, provides an input of GABA and neuropeptide Y (NPY) to both the SCN and SPZ. Structures are not drawn to scale.
